Organism: Burkholderia mallei (strain NCTC 10229)

Sub-pathway: AMP from IMP
Step 1 of 2: Adenylosuccinate synthetase, gene purA (BMA10229_A0073), UniProt A2S2B3, EC 6.3.4.4
  IMP + L-aspartate + GTP = N(6)-(1,2-dicarboxyethyl)-AMP + GDP + phosphate + 2 H(+) [RHEA:15753]
  Cofactors: Mg(2+)
  Location: Cytoplasm
  Function: Plays an important role in the de novo pathway of purine nucleotide biosynthesis. Catalyzes the first committed step in the biosynthesis of AMP from IMP.
  Evidence for the pathway: by sequence model

Pathway: AMP biosynthesis via de novo pathway (purine metabolism) in Burkholderia mallei (strain NCTC 10229).
